Fenoterol
Bos taurus, Comparative Toxicogenomics Database, MeSH D005280

Interactions in context:
- Glutathione inhibits the reaction [[LPO protein co-treated with Hydrogen Peroxide] results in increased oxidation of Fenoterol] (PMID 19462961)
- [LPO protein co-treated with Hydrogen Peroxide] results in increased oxidation of Fenoterol (PMID 19462961)
- Methimazole inhibits the reaction [[LPO protein co-treated with Hydrogen Peroxide] results in increased oxidation of Fenoterol] (PMID 19462961)
- Sodium Azide inhibits the reaction [[LPO protein co-treated with Hydrogen Peroxide] results in increased oxidation of Fenoterol] (PMID 19462961)
- Sodium Cyanide inhibits the reaction [[LPO protein co-treated with Hydrogen Peroxide] results in increased oxidation of Fenoterol] (PMID 19462961)
- sodium thiocyanate inhibits the reaction [[LPO protein co-treated with Hydrogen Peroxide] results in increased oxidation of Fenoterol] (PMID 19462961)
